Reaction: acetate (MNXM26) [side 1] + acetoacetate (MNXM729595) [side 2] = acetate (MNXM26) [side 2] + acetoacetate (MNXM729595) [side 1]
Mass and charge balanced. Transport between compartments.

The same reaction in each source database:
- BiGG: Acetate [cytosol] + Acetoacetate [extracellular] = Acetoacetate [cytosol] + Acetate [extracellular]
- VMH: Acetoacetate [cytosol] + Acetate [extracellular] => Acetate [cytosol] + Acetoacetate [extracellular]

Names: Major Facilitator(MFS)
EC numbers: 2.A.1.13.1
Source identifiers: BiGG r2080, VMH r2080
MetaNetX MNXR105982
